Mysm1: innate immunity interactions
Curated in InnateDB. Organism: Mus musculus.

Complex of 3 interactors (physical association). anti bait coimmunoprecipitation, macrophage, bone marrow, PMID 26474655